Pathway figure: Lymphoid-tissue resident commensal bacteria can colonize gut-associated lymphoid tissues such as Peyer’s patches, isolated lymphoid follicles and mesenteric lymph nodes
Paper: Anatomical localization of commensal bacteria in immune cell homeostasis and disease. Thomas C. Fung, et al. Immunol Rev. ;260(1):35-49. PMC4216679, Figure 4

Caption: Lymphoid-tissue resident commensal bacteria can colonize gut-associated lymphoid tissues such as Peyer’s patches, isolated lymphoid follicles and mesenteric lymph nodes. Lymphoid tissue-resident commensal bacteria share many properties: they are typically aerobic, environmental microbes that are broadly resistant to antibiotics. One member of this group, Alcaligenes spp., is a potent inducer of intestinal IgA responses. Anatomical containment of Alcaligenes spp. is mediated by IL-22-producing RORγt+ innate lymphoid cells. Loss of this pathway results in dissemination of Alcaligenes spp., systemic inflammation and tissue pathology.
